Caption: Tocochromanol biosynthetic pathway in olive fruit. The enzymes/genes are: HPPD, p- or 4-hydroxyphenylpyruvate dioxygenase; HPT or VTE2, homogentisate phytyltransferase or vitamin E2; geranylgeranyl reductase; VTE5, Phytol kinase or vitamin E5; Phytyl phosphate kinase; HGGT, Homogentisate geranylgeranyl transferase; MPBQ MT or VTE3, 2-methyl-6-phytyl-1,4-benzoquinol methyl transferase or vitamin E3; TC or VTE1, Tocopherol cyclase or vitamin E1; γ-TMT or VTE4, γ-tocopherol methyl transferase or vitamin E4. The metabolites are: Phytol; phytyl-P or PMP, Phytyl phosphate; phytyl-PP or PDP, Phytyl diphosphate; GGPP or GGDP, geranylgeranyl pyrophosphate = geranylgeranyldiphosphate; HPP, p- or 4-hydroxyphenylpyruvic acid; HGA, Homogentisic acid; MPBQ, 2-methyl-6-phytylbenzoquinol; DMPBQ, 2,3-dimethyl-6-phytyl-1,4-benzoquinol; MGGBQ, 2-methyl-6-geranylgeranylbenzoquinol; DMGGBQ, 2,3-dimethyl-6-geranylgeranyl-1,4-benzoquinol; α-, β-, γ-, δ-tocopherols; α-, β-, γ-, δ-tocotrienols (Figure is modified from Dellapenna and Mene-Saffrane, ; Ren et al., ; Yang et al., ).
Paper: Temporal analysis reveals a key role for VTE5 in vitamin E biosynthesis in olive fruit during on-tree development. Egli C. Georgiadou, et al. Front Plant Sci. 2015;6:871. PMC4617049, F1
Pathway figure: Tocochromanol biosynthetic pathway in olive fruit
